Fulvestrant (part 11 of 19)
Homo sapiens, Comparative Toxicogenomics Database, MeSH D000077267

- [bisphenol F co-treated with Fulvestrant] results in increased methylation of MATN3 gene (PMID 31601247)
- [bisphenol S co-treated with Fulvestrant] results in decreased methylation of MBD3 gene (PMID 31601247)
- [bisphenol A co-treated with Fulvestrant] affects the methylation of MBNL1 gene (PMID 31601247)
- [bisphenol A co-treated with Fulvestrant] results in decreased methylation of MBNL2 gene (PMID 31601247)
- [bisphenol A co-treated with Fulvestrant] results in decreased methylation of MBNL3 gene (PMID 31601247)
- [bisphenol A co-treated with Fulvestrant] results in decreased methylation of MBOAT2 gene (PMID 31601247)
- [bisphenol A co-treated with Fulvestrant] results in increased methylation of MBOAT7 gene (PMID 31601247)
- [bisphenol F co-treated with Fulvestrant] results in increased methylation of MBP gene (PMID 31601247)
- [bisphenol A co-treated with Fulvestrant] results in decreased methylation of MC4R gene (PMID 31601247)
- [bisphenol A co-treated with Fulvestrant] results in decreased methylation of MCF2L gene (PMID 31601247)
- [bisphenol F co-treated with Fulvestrant] results in increased methylation of MCF2L gene (PMID 31601247)
- [bisphenol A co-treated with Fulvestrant] results in decreased methylation of MCHR1 gene (PMID 31601247)
- [bisphenol A co-treated with Fulvestrant] results in increased methylation of MCM2 gene (PMID 31601247)
- [bisphenol A co-treated with Fulvestrant] results in decreased methylation of MCTP2 gene (PMID 31601247)
- [bisphenol A co-treated with Fulvestrant] results in decreased methylation of MDGA1 gene (PMID 31601247)
- [bisphenol A co-treated with Fulvestrant] results in decreased methylation of MDM1 gene (PMID 31601247)
- [bisphenol A co-treated with Fulvestrant] results in decreased methylation of MDM4 gene (PMID 31601247)
- Fulvestrant inhibits the reaction [arsenite results in increased expression of MED1 mRNA] (PMID 31646340)
- Fulvestrant inhibits the reaction [Cadmium results in increased expression of MED1 mRNA] (PMID 31646340)
- Fulvestrant inhibits the reaction [Estradiol results in increased expression of MED1 mRNA] (PMID 31646340)
- [bisphenol A co-treated with Fulvestrant] results in decreased methylation of MED24 gene (PMID 31601247)
- [bisphenol A co-treated with Fulvestrant] results in increased methylation of MED9 gene (PMID 31601247)
- [bisphenol A co-treated with Fulvestrant] results in decreased methylation of MEG3 gene (PMID 31601247)
- [bisphenol A co-treated with Fulvestrant] results in increased methylation of MEG9 gene (PMID 31601247)
- [bisphenol A co-treated with Fulvestrant] results in increased methylation of MEGF10 gene (PMID 31601247)
- [bisphenol A co-treated with Fulvestrant] results in increased methylation of MEGF6 gene (PMID 31601247)
- [bisphenol F co-treated with Fulvestrant] results in decreased methylation of MEGF6 gene (PMID 31601247)
- [bisphenol A co-treated with Fulvestrant] results in decreased methylation of MEIS1 gene (PMID 31601247)
- [bisphenol F co-treated with Fulvestrant] results in increased methylation of MEIS1 gene (PMID 31601247)
- [bisphenol A co-treated with Fulvestrant] results in increased methylation of MEIS2 gene (PMID 31601247)
- [bisphenol A co-treated with Fulvestrant] results in increased methylation of MEP1A gene (PMID 31601247)
- [bisphenol A co-treated with Fulvestrant] results in decreased methylation of MEST gene (PMID 31601247)
- [bisphenol A co-treated with Fulvestrant] results in decreased methylation of METTL24 gene (PMID 31601247)
- [bisphenol A co-treated with Fulvestrant] results in decreased methylation of METTL9 gene (PMID 31601247)
- [bisphenol S co-treated with Fulvestrant] results in increased methylation of MFAP5 gene (PMID 31601247)
- [bisphenol A co-treated with Fulvestrant] results in increased methylation of MFF-DT gene (PMID 31601247)
- [bisphenol F co-treated with Fulvestrant] results in increased methylation of MFSD11 gene (PMID 31601247)
- [bisphenol S co-treated with Fulvestrant] results in increased methylation of MGARP gene (PMID 31601247)
- [bisphenol A co-treated with Fulvestrant] affects the methylation of MGAT1 gene (PMID 31601247)
- [bisphenol A co-treated with Fulvestrant] results in decreased methylation of MGAT4C gene (PMID 31601247)
- [bisphenol A co-treated with Fulvestrant] results in increased methylation of MGMT gene (PMID 31601247)
- [bisphenol F co-treated with Fulvestrant] affects the methylation of MGMT gene (PMID 31601247)
- [bisphenol A co-treated with Fulvestrant] results in increased methylation of MICAL2 gene (PMID 31601247)
- [bisphenol A co-treated with Fulvestrant] results in decreased methylation of MICAL3 gene (PMID 31601247)
- [bisphenol A co-treated with Fulvestrant] results in increased methylation of MICALL1 gene (PMID 31601247)
- [bisphenol A co-treated with Fulvestrant] results in increased methylation of MICB gene (PMID 31601247)
- [bisphenol A co-treated with Fulvestrant] results in decreased methylation of MIER2 gene (PMID 31601247)
- [bisphenol A co-treated with Fulvestrant] results in decreased methylation of MIP gene (PMID 31601247)
- [bisphenol S co-treated with Fulvestrant] results in increased methylation of MIP gene (PMID 31601247)
- [bisphenol A co-treated with Fulvestrant] affects the methylation of MIR100HG gene (PMID 31601247)
- [bisphenol F co-treated with Fulvestrant] results in decreased methylation of MIR100HG gene (PMID 31601247)
- [bisphenol A co-treated with Fulvestrant] results in increased methylation of MIR1185-2 gene (PMID 31601247)
- [bisphenol A co-treated with Fulvestrant] results in decreased methylation of MIR1297 gene (PMID 31601247)
- [bisphenol A co-treated with Fulvestrant] results in decreased methylation of MIR134 gene (PMID 31601247)
- [bisphenol A co-treated with Fulvestrant] results in decreased methylation of MIR137 gene (PMID 31601247)
- [bisphenol F co-treated with Fulvestrant] results in decreased methylation of MIR137HG gene (PMID 31601247)
- [bisphenol A co-treated with Fulvestrant] results in decreased methylation of MIR17HG gene (PMID 31601247)
- [bisphenol A co-treated with Fulvestrant] results in decreased methylation of MIR186 gene (PMID 31601247)
- [bisphenol A co-treated with Fulvestrant] results in increased methylation of MIR1915HG gene (PMID 31601247)
- [bisphenol F co-treated with Fulvestrant] results in increased methylation of MIR202 gene (PMID 31601247)
- 4-(6-bromo-1,3-benzodioxol-5-yl)-3a,4,5,9b-3H-cyclopenta(c)quinoline inhibits the reaction [Fulvestrant results in increased expression of MIR21 mRNA] (PMID 25969534)
- Fulvestrant inhibits the reaction [Estradiol results in decreased expression of MIR21 mRNA] (PMID 19264808)
- Fulvestrant inhibits the reaction [fludioxonil results in increased expression of MIR21 mRNA] (PMID 23052036)
- Fulvestrant inhibits the reaction [N-(2,3-dichloro-4-hydroxyphenyl)-1-methylcyclohexanecarboxamide results in increased expression of MIR21 mRNA] (PMID 23052036)
- [bisphenol S co-treated with Fulvestrant] results in increased methylation of MIR210 gene (PMID 31601247)
- [bisphenol A co-treated with Fulvestrant] results in decreased methylation of MIR2114 gene (PMID 31601247)
- [bisphenol A co-treated with Fulvestrant] results in decreased methylation of MIR3155A gene (PMID 31601247)
- [bisphenol S co-treated with Fulvestrant] results in decreased methylation of MIR3202-2 gene (PMID 31601247)
- [bisphenol A co-treated with Fulvestrant] results in increased methylation of MIR345 gene (PMID 31601247)
- [bisphenol A co-treated with Fulvestrant] results in increased methylation of MIR3610 gene (PMID 31601247)
- [bisphenol A co-treated with Fulvestrant] results in decreased methylation of MIR3692 gene (PMID 31601247)
- [bisphenol F co-treated with Fulvestrant] results in increased methylation of MIR381 gene (PMID 31601247)
- [bisphenol S co-treated with Fulvestrant] results in decreased methylation of MIR4251 gene (PMID 31601247)
- [bisphenol S co-treated with Fulvestrant] results in decreased methylation of MIR4268 gene (PMID 31601247)
- [bisphenol F co-treated with Fulvestrant] results in decreased methylation of MIR4290HG gene (PMID 31601247)
- [bisphenol A co-treated with Fulvestrant] results in increased methylation of MIR4514 gene (PMID 31601247)
- [bisphenol A co-treated with Fulvestrant] results in decreased methylation of MIR4687 gene (PMID 31601247)
- [bisphenol A co-treated with Fulvestrant] results in decreased methylation of MIR4726 gene (PMID 31601247)
- [bisphenol A co-treated with Fulvestrant] results in decreased methylation of MIR495 gene (PMID 31601247)
- [bisphenol S co-treated with Fulvestrant] results in decreased methylation of MIR5191 gene (PMID 31601247)
- [bisphenol A co-treated with Fulvestrant] results in decreased methylation of MIR548AN gene (PMID 31601247)
- [bisphenol A co-treated with Fulvestrant] results in increased methylation of MIR548F1 gene (PMID 31601247)
- [bisphenol S co-treated with Fulvestrant] results in increased methylation of MIR548F1 gene (PMID 31601247)
- [bisphenol A co-treated with Fulvestrant] results in decreased methylation of MIR548H3 gene (PMID 31601247)
- [bisphenol F co-treated with Fulvestrant] results in decreased methylation of MIR548H3 gene (PMID 31601247)
- [bisphenol S co-treated with Fulvestrant] results in increased methylation of MIR548H4 gene (PMID 31601247)
- [bisphenol A co-treated with Fulvestrant] results in increased methylation of MIR5680 gene (PMID 31601247)
- [bisphenol S co-treated with Fulvestrant] results in decreased methylation of MIR5696 gene (PMID 31601247)
- [bisphenol A co-treated with Fulvestrant] results in increased methylation of MIR643 gene (PMID 31601247)
- [bisphenol A co-treated with Fulvestrant] results in increased methylation of MIR661 gene (PMID 31601247)
- [bisphenol S co-treated with Fulvestrant] results in decreased methylation of MIR802 gene (PMID 31601247)
- [bisphenol A co-treated with Fulvestrant] results in increased methylation of MIR922 gene (PMID 31601247)
- [bisphenol A co-treated with Fulvestrant] results in decreased methylation of MIR924HG gene (PMID 31601247)
- [bisphenol A co-treated with Fulvestrant] results in increased methylation of MIR99AHG gene (PMID 31601247)
- [bisphenol A co-treated with Fulvestrant] results in increased methylation of MIRLET7BHG gene (PMID 31601247)
- [bisphenol F co-treated with Fulvestrant] results in increased methylation of MIS18BP1 gene (PMID 31601247)
- [bisphenol A co-treated with Fulvestrant] results in decreased methylation of MITF gene (PMID 31601247)
- Fulvestrant inhibits the reaction [bisphenol A results in decreased expression of MKI67 mRNA] (PMID 28701262)
- Fulvestrant inhibits the reaction [Estradiol results in increased expression of MKI67 mRNA] (PMID 27260121)
- Fulvestrant inhibits the reaction [nonylphenol results in increased expression of MKI67 mRNA] (PMID 27260121)
- [bisphenol F co-treated with Fulvestrant] results in decreased methylation of MKNK1-AS1 gene (PMID 31601247)
- [bisphenol A co-treated with Fulvestrant] results in increased methylation of MKRN7P gene (PMID 31601247)
- [bisphenol S co-treated with Fulvestrant] results in decreased methylation of MLH1 gene (PMID 31601247)
- [bisphenol S co-treated with Fulvestrant] results in increased methylation of MLIP gene (PMID 31601247)
- [bisphenol S co-treated with Fulvestrant] results in increased methylation of MLLT1 gene (PMID 31601247)
- [bisphenol A co-treated with Fulvestrant] results in increased methylation of MLLT10 gene (PMID 31601247)
- [bisphenol A co-treated with Fulvestrant] results in decreased methylation of MMP11 gene (PMID 31601247)
- [bisphenol A co-treated with Fulvestrant] results in increased methylation of MMP17 gene (PMID 31601247)
- [AG 1879 co-treated with Fulvestrant] inhibits the reaction [Chlorpyrifos results in increased expression of MMP2 protein] (PMID 32956863)
- [bisphenol A co-treated with Fulvestrant] results in decreased methylation of MMP2 gene (PMID 31601247)
- Fulvestrant inhibits the reaction [bisphenol A results in increased expression of MMP2 mRNA] (PMID 19956873)
- Fulvestrant inhibits the reaction [bisphenol A results in increased expression of MMP2 protein] (PMID 19956873, 26407941, 28844962)
- Fulvestrant inhibits the reaction [Chlorpyrifos results in increased expression of MMP2 protein] (PMID 32956863)
- Fulvestrant inhibits the reaction [Diethylhexyl Phthalate results in increased expression of MMP2 mRNA] (PMID 19956873)
- Fulvestrant inhibits the reaction [Diethylhexyl Phthalate results in increased expression of MMP2 protein] (PMID 19956873)
- Fulvestrant inhibits the reaction [Estradiol results in decreased expression of MMP2 mRNA] (PMID 19956873)
- Fulvestrant inhibits the reaction [Estradiol results in decreased expression of MMP2 protein] (PMID 19956873)
- Fulvestrant inhibits the reaction [Estradiol results in increased expression of MMP2 protein] (PMID 26407941, 28844962)
- Fulvestrant inhibits the reaction [mono-(2-ethylhexyl)phthalate results in increased expression of MMP2 mRNA] (PMID 28390675)
- Fulvestrant inhibits the reaction [nonylphenol results in increased expression of MMP2 protein] (PMID 26407941)
- Fulvestrant inhibits the reaction [Triclosan results in increased expression of MMP2 protein] (PMID 28844962)
- Fulvestrant inhibits the reaction [bisphenol A results in increased expression of MMP9 mRNA] (PMID 19956873, 25534675)
- Fulvestrant inhibits the reaction [bisphenol A results in increased expression of MMP9 protein] (PMID 19956873, 25534675, 25690688)
- Fulvestrant inhibits the reaction [Diethylhexyl Phthalate results in increased expression of MMP9 mRNA] (PMID 19956873)
- Fulvestrant inhibits the reaction [Diethylhexyl Phthalate results in increased expression of MMP9 protein] (PMID 19956873)
- Fulvestrant inhibits the reaction [Estradiol results in decreased expression of MMP9 mRNA] (PMID 19956873, 31646340)
- Fulvestrant inhibits the reaction [Estradiol results in decreased expression of MMP9 protein] (PMID 19956873)
- Fulvestrant inhibits the reaction [Estradiol results in increased expression of MMP9 protein] (PMID 25690688, 28844962)
- Fulvestrant inhibits the reaction [mono-(2-ethylhexyl)phthalate results in increased expression of MMP9 mRNA] (PMID 28390675)
- Fulvestrant inhibits the reaction [nonylphenol results in increased expression of MMP9 protein] (PMID 25690688)
- Fulvestrant inhibits the reaction [Triclosan results in increased expression of MMP9 protein] (PMID 28844962)
- [bisphenol A co-treated with Fulvestrant] results in increased methylation of MMS19 gene (PMID 31601247)
- [bisphenol A co-treated with Fulvestrant] results in increased methylation of MOB2 gene (PMID 31601247)
- [bisphenol S co-treated with Fulvestrant] results in increased methylation of MOB2 gene (PMID 31601247)
- [bisphenol A co-treated with Fulvestrant] results in increased methylation of MOCS1 gene (PMID 31601247)
- [bisphenol A co-treated with Fulvestrant] results in decreased methylation of MOG gene (PMID 31601247)
- [bisphenol A co-treated with Fulvestrant] results in decreased methylation of MOGAT3 gene (PMID 31601247)
- [bisphenol A co-treated with Fulvestrant] results in increased methylation of MORC1 gene (PMID 31601247)
- [bisphenol A co-treated with Fulvestrant] results in increased methylation of MORF4L2 gene (PMID 31601247)
- [bisphenol A co-treated with Fulvestrant] results in decreased methylation of MOS gene (PMID 31601247)
- [bisphenol A co-treated with Fulvestrant] results in increased methylation of MPC1L gene (PMID 31601247)
- [bisphenol A co-treated with Fulvestrant] results in increased methylation of MPDU1 gene (PMID 31601247)
- [bisphenol A co-treated with Fulvestrant] results in increased methylation of MPHOSPH9 gene (PMID 31601247)
- [bisphenol S co-treated with Fulvestrant] results in increased methylation of MPRIP gene (PMID 31601247)
- [bisphenol F co-treated with Fulvestrant] results in increased methylation of MPV17 gene (PMID 31601247)
- [bisphenol A co-treated with Fulvestrant] results in increased methylation of MR1 gene (PMID 31601247)
- [bisphenol A co-treated with Fulvestrant] results in decreased methylation of MRAP2 gene (PMID 31601247)
- [bisphenol A co-treated with Fulvestrant] results in increased methylation of MRGPRG gene (PMID 31601247)
- [bisphenol A co-treated with Fulvestrant] results in increased methylation of MRGPRX4 gene (PMID 31601247)
- [bisphenol A co-treated with Fulvestrant] results in decreased methylation of MROH1 gene (PMID 31601247)
- [bisphenol A co-treated with Fulvestrant] results in increased methylation of MROH5 gene (PMID 31601247)
- [bisphenol A co-treated with Fulvestrant] results in decreased methylation of MROH8 gene (PMID 31601247)
- [bisphenol A co-treated with Fulvestrant] results in decreased methylation of MROH9 gene (PMID 31601247)
- [bisphenol F co-treated with Fulvestrant] results in increased methylation of MRPL23 gene (PMID 31601247)
- [bisphenol S co-treated with Fulvestrant] results in increased methylation of MRPL50 gene (PMID 31601247)
- [bisphenol A co-treated with Fulvestrant] results in increased methylation of MRPS11 gene (PMID 31601247)
- [bisphenol A co-treated with Fulvestrant] results in decreased methylation of MRPS30 gene (PMID 31601247)
- [bisphenol A co-treated with Fulvestrant] results in increased methylation of MRTFA gene (PMID 31601247)
- [bisphenol A co-treated with Fulvestrant] results in increased methylation of MRTFB gene (PMID 31601247)
- [bisphenol A co-treated with Fulvestrant] results in increased methylation of MS4A5 gene (PMID 31601247)
- [bisphenol F co-treated with Fulvestrant] results in decreased methylation of MSANTD2 gene (PMID 31601247)
- [bisphenol S co-treated with Fulvestrant] results in decreased methylation of MSC-AS1 gene (PMID 31601247)
- [bisphenol A co-treated with Fulvestrant] results in increased methylation of MSI1 gene (PMID 31601247)
- [bisphenol A co-treated with Fulvestrant] results in increased methylation of MSI2 gene (PMID 31601247)
- [bisphenol A co-treated with Fulvestrant] results in decreased methylation of MSN gene (PMID 31601247)
- [bisphenol A co-treated with Fulvestrant] results in increased methylation of MSRA gene (PMID 31601247)
- [bisphenol A co-treated with Fulvestrant] results in increased methylation of MT1IP gene (PMID 31601247)
- [bisphenol A co-treated with Fulvestrant] results in decreased methylation of MTHFD1L gene (PMID 31601247)
- [bisphenol A co-treated with Fulvestrant] results in increased methylation of MTLN gene (PMID 31601247)
- [bisphenol A co-treated with Fulvestrant] results in increased methylation of MTMR3 gene (PMID 31601247)
- [bisphenol A co-treated with Fulvestrant] results in decreased methylation of MTMR7 gene (PMID 31601247)
- [bisphenol A co-treated with Fulvestrant] results in increased methylation of MTNR1A gene (PMID 31601247)
- [bisphenol S co-treated with Fulvestrant] results in decreased methylation of MTNR1B gene (PMID 31601247)
- Fulvestrant inhibits the reaction [Estradiol results in increased phosphorylation of MTOR protein] (PMID 23000059)
- MTOR results in decreased susceptibility to Fulvestrant (PMID 19016759)
- [Sirolimus results in decreased activity of MTOR protein] which results in increased susceptibility to Fulvestrant (PMID 19016759)
- [bisphenol F co-treated with Fulvestrant] results in decreased methylation of MTRNR2L1 gene (PMID 31601247)
- [bisphenol A co-treated with Fulvestrant] affects the methylation of MTTP gene (PMID 31601247)
- [bisphenol A co-treated with Fulvestrant] results in decreased methylation of MTUS2 gene (PMID 31601247)
- [bisphenol F co-treated with Fulvestrant] results in decreased methylation of MTX2 gene (PMID 31601247)
- [bisphenol A co-treated with Fulvestrant] results in decreased methylation of MUC16 gene (PMID 31601247)
- [bisphenol A co-treated with Fulvestrant] results in increased methylation of MUC21 gene (PMID 31601247)
- [bisphenol A co-treated with Fulvestrant] results in increased methylation of MUC5B gene (PMID 31601247)
- [bisphenol A co-treated with Fulvestrant] results in decreased methylation of MUC6 gene (PMID 31601247)
- [bisphenol A co-treated with Fulvestrant] results in increased methylation of MVB12B gene (PMID 31601247)
- [bisphenol A co-treated with Fulvestrant] results in decreased methylation of MX1 gene (PMID 31601247)
- [bisphenol A co-treated with Fulvestrant] results in increased methylation of MXI1 gene (PMID 31601247)
- [bisphenol A co-treated with Fulvestrant] results in increased methylation of MXRA7 gene (PMID 31601247)
- [bisphenol A co-treated with Fulvestrant] results in increased methylation of MYB gene (PMID 31601247)
- Fulvestrant inhibits the reaction [Apigenin results in increased expression of MYBL1 mRNA] (PMID 33405908)
- Fulvestrant inhibits the reaction [chrysin results in increased expression of MYBL1 mRNA] (PMID 33405908)
- Fulvestrant inhibits the reaction [Cyproterone results in increased expression of MYBL1 mRNA] (PMID 33405908)
- Fulvestrant inhibits the reaction [daidzein results in increased expression of MYBL1 mRNA] (PMID 33405908)
- Fulvestrant inhibits the reaction [Estradiol results in increased expression of MYBL1 mRNA] (PMID 33405908)
- Fulvestrant inhibits the reaction [Ethisterone results in increased expression of MYBL1 mRNA] (PMID 33405908)
- Fulvestrant inhibits the reaction [kaempferol results in increased expression of MYBL1 mRNA] (PMID 33405908)
- Fulvestrant inhibits the reaction [Lynestrenol results in increased expression of MYBL1 mRNA] (PMID 33405908)
- Fulvestrant inhibits the reaction [Norethindrone results in increased expression of MYBL1 mRNA] (PMID 33405908)
- Fulvestrant inhibits the reaction [oxybenzone results in increased expression of MYBL1 mRNA] (PMID 33405908)
- Fulvestrant inhibits the reaction [Pregnenolone results in increased expression of MYBL1 mRNA] (PMID 33405908)
- Fulvestrant inhibits the reaction [Progesterone results in increased expression of MYBL1 mRNA] (PMID 33405908)
- Fulvestrant inhibits the reaction [Spironolactone results in increased expression of MYBL1 mRNA] (PMID 33405908)
- [bisphenol F co-treated with Fulvestrant] results in increased methylation of MYBPC1 gene (PMID 31601247)
- Fulvestrant inhibits the reaction [1,7-diphenyl-5-heptene-3-one results in increased expression of MYC mRNA] (PMID 19654927)
- Fulvestrant inhibits the reaction [arsenite results in increased expression of MYC mRNA] (PMID 31646340)
- Fulvestrant inhibits the reaction [bisphenol AF results in increased expression of MYC mRNA] (PMID 31059536)
- Fulvestrant inhibits the reaction [bisphenol AF results in increased expression of MYC protein] (PMID 30590302)
- Fulvestrant inhibits the reaction [Cadmium Chloride results in increased expression of MYC mRNA] (PMID 20219890)
- Fulvestrant inhibits the reaction [Cadmium Chloride results in increased expression of MYC protein] (PMID 20219890)
- Fulvestrant inhibits the reaction [Cadmium results in increased expression of MYC mRNA] (PMID 31646340)
- Fulvestrant inhibits the reaction [Diarylheptanoids results in increased expression of MYC mRNA] (PMID 19654927)
- Fulvestrant inhibits the reaction [Estradiol results in increased expression of MYC mRNA] (PMID 19654927, 27514991, 31646340)
- Fulvestrant inhibits the reaction [[NRG1 protein co-treated with Estradiol] results in increased expression of MYC protein] (PMID 26502914)
- Fulvestrant inhibits the reaction [tetrachlorodian results in increased expression of MYC protein] (PMID 33582643)
- [bisphenol A co-treated with Fulvestrant] results in decreased methylation of MYEF2 gene (PMID 31601247)
- [bisphenol F co-treated with Fulvestrant] results in increased methylation of MYH10 gene (PMID 31601247)
- Fulvestrant inhibits the reaction [Estradiol results in increased expression of MYH10 protein] (PMID 16901965)
- Fulvestrant inhibits the reaction [Estradiol results in increased phosphorylation of MYH10 protein] (PMID 16901965)
- [bisphenol A co-treated with Fulvestrant] results in increased methylation of MYH14 gene (PMID 31601247)
- [bisphenol A co-treated with Fulvestrant] results in increased methylation of MYH3 gene (PMID 31601247)
- [bisphenol F co-treated with Fulvestrant] results in increased methylation of MYL3 gene (PMID 31601247)
- [bisphenol A co-treated with Fulvestrant] results in increased methylation of MYL6 gene (PMID 31601247)
- [bisphenol A co-treated with Fulvestrant] results in increased methylation of MYLK gene (PMID 31601247)
- [bisphenol A co-treated with Fulvestrant] results in increased methylation of MYLK4 gene (PMID 31601247)
- [bisphenol A co-treated with Fulvestrant] results in increased methylation of MYO16 gene (PMID 31601247)
- [bisphenol A co-treated with Fulvestrant] results in increased methylation of MYO1B gene (PMID 31601247)
- [bisphenol A co-treated with Fulvestrant] results in decreased methylation of MYO1D gene (PMID 31601247)
- [bisphenol A co-treated with Fulvestrant] results in increased methylation of MYO1E gene (PMID 31601247)
- [bisphenol S co-treated with Fulvestrant] results in increased methylation of MYO1E gene (PMID 31601247)
- [bisphenol A co-treated with Fulvestrant] results in increased methylation of MYO3B gene (PMID 31601247)
- [bisphenol A co-treated with Fulvestrant] results in increased methylation of MYO7A gene (PMID 31601247)
- Fulvestrant inhibits the reaction [Benzo(a)pyrene results in decreased expression of MYOG protein] (PMID 24431215)
- [bisphenol A co-treated with Fulvestrant] results in increased methylation of MYOM2 gene (PMID 31601247)
- [bisphenol A co-treated with Fulvestrant] results in increased methylation of MYRIP gene (PMID 31601247)
- [bisphenol F co-treated with Fulvestrant] results in increased methylation of MYSM1 gene (PMID 31601247)
- [bisphenol A co-treated with Fulvestrant] results in increased methylation of MYT1L gene (PMID 31601247)
- [bisphenol S co-treated with Fulvestrant] results in decreased methylation of N4BP2 gene (PMID 31601247)
- [bisphenol A co-treated with Fulvestrant] results in increased methylation of NAALAD2 gene (PMID 31601247)
- arsenite inhibits the reaction [Fulvestrant results in increased expression of NAB2 mRNA] (PMID 31646340)
- Fulvestrant inhibits the reaction [arsenite results in increased expression of NAB2 mRNA] (PMID 31646340)
- Fulvestrant inhibits the reaction [Estradiol results in increased expression of NAB2 mRNA] (PMID 31646340)
- [bisphenol A co-treated with Fulvestrant] affects the methylation of NACC2 gene (PMID 31601247)
- [bisphenol A co-treated with Fulvestrant] results in decreased methylation of NADK gene (PMID 31601247)
- [bisphenol A co-treated with Fulvestrant] affects the methylation of NALF1 gene (PMID 31601247)
- [bisphenol S co-treated with Fulvestrant] results in decreased methylation of NANOS2 gene (PMID 31601247)
- [bisphenol A co-treated with Fulvestrant] results in decreased methylation of NAP1L4 gene (PMID 31601247)
- [bisphenol A co-treated with Fulvestrant] results in decreased methylation of NAP1L6P gene (PMID 31601247)
- [bisphenol A co-treated with Fulvestrant] results in decreased methylation of NAT1 gene (PMID 31601247)
- [bisphenol A co-treated with Fulvestrant] results in increased methylation of NAXD gene (PMID 31601247)
- [bisphenol F co-treated with Fulvestrant] results in increased methylation of NBEAL2 gene (PMID 31601247)
- [bisphenol A co-treated with Fulvestrant] results in increased methylation of NBEAP1 gene (PMID 31601247)
- [bisphenol A co-treated with Fulvestrant] results in increased methylation of NCAM2 gene (PMID 31601247)
- [bisphenol F co-treated with Fulvestrant] results in decreased methylation of NCAM2 gene (PMID 31601247)
- [bisphenol A co-treated with Fulvestrant] results in increased methylation of NCAPG2 gene (PMID 31601247)
- [bisphenol A co-treated with Fulvestrant] results in increased methylation of NCAPH2 gene (PMID 31601247)
- [bisphenol A co-treated with Fulvestrant] results in increased methylation of NCBP1 gene (PMID 31601247)
- [bisphenol A co-treated with Fulvestrant] results in increased methylation of NCEH1 gene (PMID 31601247)
- [bisphenol A co-treated with Fulvestrant] results in decreased methylation of NCF4 gene (PMID 31601247)
- [bisphenol A co-treated with Fulvestrant] results in decreased methylation of NCK2 gene (PMID 31601247)
- [bisphenol A co-treated with Fulvestrant] results in decreased methylation of NCKAP5 gene (PMID 31601247)
- [bisphenol A co-treated with Fulvestrant] results in increased methylation of NCL gene (PMID 31601247)
- [bisphenol A co-treated with Fulvestrant] results in decreased methylation of NCLN gene (PMID 31601247)
- [bisphenol A co-treated with Fulvestrant] results in increased methylation of NCOA1 gene (PMID 31601247)
- arsenite inhibits the reaction [Fulvestrant results in increased expression of NCOR1 mRNA] (PMID 31646340)
- [bisphenol A co-treated with Fulvestrant] results in increased methylation of NCOR1 gene (PMID 31601247)
- Cadmium inhibits the reaction [Fulvestrant results in increased expression of NCOR1 mRNA] (PMID 31646340)
- Fulvestrant inhibits the reaction [Estradiol results in decreased expression of NCOR1 mRNA] (PMID 31646340)
- Fulvestrant promotes the reaction [NCOR1 protein binds to TFF2 promoter] (PMID 20696891)
- arsenite inhibits the reaction [Fulvestrant results in increased expression of NCOR2 mRNA] (PMID 31646340)
